Type: protein
Organism: Homo sapiens

Curated causal relations that act on it:
1. PRKCD (Protein kinase C delta type) down-regulates [this protein] by phosphorylation at Ser83 (CKSFFKRsIRRNLSY).
  Evidence (PMID 18701084; Homo sapiens, T-lymphocyte): Ser-83 on recombinant nr2f6is a pkc substrate site;mutation of ser-83 (but not ser-89) to alanine strongly reduced pkc-mediated [this protein] phosphorylation, confirming ser-83 as the major pkc phosphorylation site in [this protein];the dna-binding capacity of [this protein] is antagonized by a (p)ser-83 switch on [this protein].
2. CREB1 (Cyclic AMP-responsive element-binding protein 1) represses the expression of [this protein] by transcriptional regulation (indirect).
  Evidence (PMID 15955695; Homo sapiens): In cancer tissue, the expression levels of EAR-2, COUP-TF1, EARgamma, Snail, and Slug decrease, and aromatase expression is then up-regulated through the binding of ERRalpha to S1 and the binding of CREB1 or related factors to CREaro.
3. ESRRA (Steroid hormone receptor ERR1) represses the expression of [this protein] by transcriptional regulation (indirect).
  Evidence (PMID 15955695; Homo sapiens, brown adipose tissue): In cancer tissue, the expression levels of EAR-2, COUP-TF1, EARgamma, Snail, and Slug decrease, and aromatase expression is then up-regulated through the binding of ERRalpha to S1 and the binding of CREB1 or related factors to CREaro.

Regulated entity: NR2F6
Identifier: P10588
Protein name: Nuclear receptor subfamily 2 group F member 6